Ppil2 (MGI:MGI:2447857)
Organism: Mus musculus
Type: Gene Ontology causal activity model

Annotated activities:
- Ppil2 acts causally upstream of or within protein polyubiquitination [GO_REF:0000008]
- Ppil2 has ubiquitin protein ligase activity [GO_REF:0000008]
- Ppil2 has ubiquitin-ubiquitin ligase activity [GO_REF:0000008]
Other statements:
- Ppil2 (located in nucleus) [GO_REF:0000008]